Acetylgalactosamine
organism not stated, Comparative Toxicogenomics Database, MeSH D000116

Interactions in context:
- CHST14 protein results in increased sulfation of Acetylgalactosamine (PMID 20004762)

Effects on cell and tissue processes:
- [Phytochemicals binds to Acetylgalactosamine] which results in increased response to lectin (PMID 34098044)
